Physiology and Metabolism of Tissue Engineered Skeletal Muscle
Physiology and Metabolism of Tissue Engineered Skeletal Muscle. Cindy S. Cheng, et al. Exp Biol Med (Maywood). ;239(9):1203-1214. PMC4156521, Figure 4

MiR-696 is downregulated with exercise and motor nerve activity, which leads to an increase in peroxisome proliferator-activated receptor gamma coactivator-1 (PGC-1), a potent transcriptional coactivator that regulates genes involved in energy metabolism. PGC-1 increases Myocyte enhancer factor-2 (Mef-2) and nuclear respiratory factor (NRF), leading to increased type I myofiber formation and mitochondrial biogenesis/oxidative metabolism, respectively. The miR-696 pathway interacts with the previously described miR-133a pathway by way of Mef-2.
